Text mining of the figure suggests these Homo sapiens genes: FAS

Caption: Metabolic pathway from glucose to HFAs in engineered E. coli. Glucose is degraded into acetyl-CoA through glycolysis. Acetyl-CoA carboxylase (ACCase) catalyzes the irreversible carboxylation of acetyl-CoA to produce malonyl-CoA. The discrete, monofunctional type II fatty acid synthases (FAS) act on malonyl-CoA to synthesize fatty acyl-ACPs. Then thioesterase hydrolyzes the acyl-ACPs bond to form FFAs. At last, fatty acid hydroxylase transforms FFAs to HFAs. Acyl-CoA synthetase responsible for fatty acid degradation is knocked out to block fatty acids and HFAs degradation
Paper: Metabolic engineering of Escherichia coli for the production of hydroxy fatty acids from glucose. Yujin Cao, et al. BMC Biotechnol. 2016;16:26. PMC4782510, Fig. 1
Pathway figure: Metabolic pathway from glucose to HFAs in engineered E
